# MYL9 (myosin light chain 9)

Organism: Homo sapiens
Source: PhosphoSitePlus regulatory sites

Modified sites with a known effect (5):
- S2 phosphorylation: ______MsSKRAKAK | function: intracellular localization | process: cytoskeletal reorganization | PMID 22136066
- S3 phosphorylation: _____MSsKRAKAKT | function: intracellular localization | process: cytoskeletal reorganization | PMID 22136066
- T10 phosphorylation: SKRAKAKtTKKRPQR | function: intracellular localization | process: cytoskeletal reorganization | PMID 22136066
- T19 phosphorylation: KKRPQRAtSNVFAMF | function: activity, induced; molecular association, regulation; intracellular localization | process: cell adhesion, induced; cytoskeletal reorganization; signaling pathway regulation | PMID 22136066; 26169356; 31834925; 37064875
- S20 phosphorylation: KRPQRATsNVFAMFD | function: activity, induced; molecular association, regulation; intracellular localization | process: carcinogenesis, induced; cell motility, induced; cell adhesion, induced; signaling pathway regulation; cell growth, induced; cell motility, altered; cell adhesion, altered; cytoskeletal reorganization | PMID 10092231; 12081505; 18854160; 21336303; 22136066; 23396364; 26169356; 31834925; 34532864; 35594862; 37064875

Protein type: Contractile; Motility/polarity/chemotaxis
UniProt: P24844
